# (+)-7-Isojasmonic acid CoA + Acetyl-CoA <=> CoA + 3-Oxo-OPC4-CoA
KEGG reaction R07899

Equation
(+)-7-Isojasmonic acid CoA + Acetyl-CoA <=> CoA + 3-Oxo-OPC4-CoA

Compounds
  CoA (C00010, C21H36N7O16P3S)
  Acetyl-CoA (C00024, C23H38N7O17P3S)
  3-Oxo-OPC4-CoA (C16338, C35H54N7O19P3S)
  (+)-7-Isojasmonic acid CoA (C16339, C33H52N7O18P3S)

Substrate-product pairs
  CoA / (+)-7-Isojasmonic acid CoA (RC00004)
  Acetyl-CoA / 3-Oxo-OPC4-CoA (RC00326)
  3-Oxo-OPC4-CoA / (+)-7-Isojasmonic acid CoA (RC02728)

Pathways
  alpha-Linolenic acid metabolism (map00592)
  Metabolic pathways (map01100)
  Biosynthesis of secondary metabolites (map01110)

Modules
  Jasmonic acid biosynthesis (M00113)

Enzymes
  acetyl-CoA C-acyltransferase (EC 2.3.1.16)

Orthologs
  acetyl-CoA acyltransferase (fadA, fadI, K00632): E. coli fadI, fadA
  acetyl-CoA acyltransferase 1 (ACAA1, POT1, K07513): human ACAA1; budding yeast POT1; Arabidopsis PKT4, PKT3, KAT5
